TFIIE
Type: complex
Organism: Homo sapiens
Identifier: SIGNOR-C458
Members: GTF2E1, GTF2E2

Targets:
1. TFIIE (complex) up-regulates the activity of TFIIH (complex) by relocalization. PMID 31064989